Organism: Streptococcus suis (strain 05ZYH33)

Sub-pathway: L-leucine from 3-methyl-2-oxobutanoate
Step 2 of 4: 3-isopropylmalate dehydratase small subunit, gene leuD (SSU05_1946), UniProt A4VXS3, EC 4.2.1.33
  (2R,3S)-3-isopropylmalate = (2S)-2-isopropylmalate [RHEA:32287]
  Function: Catalyzes the isomerization between 2-isopropylmalate and 3-isopropylmalate, via the formation of 2-isopropylmaleate.
  Evidence for the pathway: by sequence model

Pathway: L-leucine biosynthesis (amino-acid biosynthesis) in Streptococcus suis (strain 05ZYH33).
